Organism: Sus scrofa (Pig)

Member: E3 SUMO-protein ligase EGR2, gene EGR2, UniProt A1XSY8, EC 2.3.2.-
  Location: Nucleus
  Function: Sequence-specific DNA-binding transcription factor (By similarity). Plays a role in hindbrain segmentation by regulating the expression of a subset of homeobox containing genes and in Schwann cell myelination by regulating the expression of genes involved in the formation and maintenance of myelin (By similarity). Binds to two EGR2-consensus sites EGR2A (5'-CTGTAGGAG-3') and EGR2B (5'-ATGTAGGTG-3') in the HOXB3 enhancer and promotes HOXB3 transcriptional activation (By similarity). Binds to specific DNA sites located in the promoter region of HOXA4, HOXB2 and ERBB2 (By similarity). Regulates hindbrain segmentation by controlling the expression of Hox genes, such as HOXA4, HOXB3 and HOXB2, and thereby specifying odd and even rhombomeres (By similarity). Promotes the expression of HOXB3 in the rhombomere r5 in the hindbrain (By similarity). Regulates myelination in the peripheral nervous system after birth, possibly by regulating the expression of myelin proteins, such as MPZ, and by promoting the differentiation of Schwann cells (By similarity). Involved in the development of the jaw openener musculature, probably by playing a role in its innervation through trigeminal motor neurons (By similarity). May play a role in adipogenesis, possibly by regulating the expression of CEBPB (By similarity).
  Function: E3 SUMO-protein ligase helping SUMO1 conjugation to its coregulators NAB1 and NAB2, whose sumoylation down-regulates EGR2 transcriptional activity.

Pathway: protein sumoylation (protein modification) in Sus scrofa (Pig).
